Histidine--tRNA ligase, cytoplasmic (HARS, UniProt P12081)

Organism: Homo sapiens
EC: 6.1.1.21
Copies in the complex: 2

Reactions catalysed:
Adenosine triphosphate + L-Histidine + tRNA(His) => Adenosine monophosphate + Pyrophosphate + L-Histidyl-tRNA(His)